MNXR145114: Glycerophosphodiester phosphodiesterase (Glycerophosphoethanolamine)

Reaction: glycerophosphatidylethanolamine + H2O = H(+) + ethanolamine + sn-glycerol 3-phosphate
Mass and charge balanced.
EC numbers: 3.1.4.2 (glycerophosphocholine phosphodiesterase); 3.1.4.46 (glycerophosphodiester phosphodiesterase)

The same reaction in each source database:
- BiGG GPDDA2 (Glycerophosphodiester phosphodiesterase (Glycerophosphoethanolamine)): Ethanolamine + Glycerol 3-phosphate + H+ = Sn-Glycero-3-phosphoethanolamine + H2O H2O
- BiGG GPDDA2pp (Glycerophosphodiester phosphodiesterase (Glycerophosphoethanolamine)): Ethanolamine + Glycerol 3-phosphate + H+ = Sn-Glycero-3-phosphoethanolamine + H2O H2O
- VMH GPDDA2: Water + sn-Glycero-3-phosphoethanolamine => h + Ethanolamine + Glycerol 3-phosphate
